Survival
Type: phenotype
Organism: Homo sapiens
Identifier: SIGNOR-PH13

Curated causal relations that act on it:
1. AKT (protein family: AKT1, AKT2, AKT3) up-regulates Survival (phenotype) (indirect).
  Evidence (PMID 16288293; Homo sapiens): Akt promotes both cell growth and cell survival by inactivating its downstream substrates including GSK3, BAD, FOXO and TSC2.
  Evidence (PMID 15526160; Homo sapiens, mast cell): c-Kit promotes survival via PI3-kinase-dependent activation of Akt and phosphorylation of Bad, a pro-apoptotic molecule, at S136 in vivo.
2. AR (Androgen receptor) up-regulates Survival (phenotype) (indirect).
  Evidence (PMID 15861399; Homo sapiens): AR homodimers recruit a panoply of factors including coactivators and mediator proteins whose enzymatic activities promote chromatin remodeling and transcriptional regulation of target genes leading to cell differentiation, survival, and proliferation
3. CREB1 (Cyclic AMP-responsive element-binding protein 1) up-regulates Survival (phenotype) (indirect).
  Evidence (PMID 20660310; Homo sapiens): beta-catenin/CBP-driven transcription is critical for maintenance of an undifferentiated/proliferative state
4. ERK1/2 (protein family: MAPK3, MAPK1) up-regulates Survival (phenotype) (indirect).
  Evidence (PMID 15526160; Homo sapiens, mast cell): Numerous studies have implicated the critical importance of the Ras/Erk pathway in cell division and survival
  Evidence (PMID 11602185; Homo sapiens, monocyte, skeletal muscle): The GM-CSF promoted cell survival and proliferation correlated with MEK-1 dependent ERK1/2, Elk-1 and CREB phosphorylation and Egr-1, c-Fos expression as well as with increased STAT-5, AP-1, c-Myb and NF-kappaB DNA-binding.
5. LEF1 (Lymphoid enhancer-binding factor 1) up-regulates Survival (phenotype) (indirect).
  Evidence (PMID 17081971; Homo sapiens): The interaction of beta-catenin with the N terminus of tcf/lef transiently converts it into an activator, translating the Wnt signal into the transient transcription of Tcf target genes. The Wnt pathway has distinct transcriptional outputs, which are determined by the identity of the responding cell, and range from cell proliferation and survival to the terminal differentiation of postmitotic cells.
6. NFIL3 (Nuclear factor interleukin-3-regulated protein) up-regulates Survival (phenotype) (indirect).
  Evidence (PMID 10082541; Mus musculus, pro-B-lymphocyte): the effect of NFIL3 on cytokine-mediated cell survival was independent of an effect on cell proliferation.
7. NfKb-p65/p50 (complex: NFKB1, RELA) up-regulates Survival (phenotype) (indirect).
  Evidence (PMID 14585074; Homo sapiens): Activation of the nf-kb pathway regulates a variety of ant-apoptotic factors
8. PI3K (complex: PIK3R1, PIK3CA) up-regulates Survival (phenotype) (indirect).
  Evidence (PMID 19436055; Homo sapiens, monocyte, skeletal muscle): Low pM concentrations of GM-CSF mediate βc Ser585 phosphorylation, leading to 14-3-3 binding, PI-3 kinase activation, and hemopoietic cell survival, whereas at concentrations of 10 pM or more, GM-CSF mediates βc Tyr577 phosphorylation, Shc recruitment, and PI-3 kinase activation, thereby promoting both survival and proliferation.
  Evidence (PMID 14665640; Chlorocebus aethiops, COS cell): Signal transduction pathways triggered by Tie2 have been extensively examined. Tyr-1101of Tie2 directly associates in a phosphotyrosine (pTyr)-dependent manner with the p85 regulatory subunit of phosphatidylinositol (PI) 3-kinase, which in turn activate PI 3-kinase, leading to cell motility and survival
9. PIK3CA (Phosphatidylinositol 4,5-bisphosphate 3-kinase catalytic subunit alpha isoform) up-regulates Survival (phenotype) (indirect).
  Evidence (PMID 14665640; Chlorocebus aethiops, COS cell): Signal transduction pathways triggered by Tie2 have been extensively examined. Tyr-1101of Tie2 directly associates in a phosphotyrosine (pTyr)-dependent manner with the p85 regulatory subunit of phosphatidylinositol (PI) 3-kinase, which in turn activate PI 3-kinase, leading to cell motility and survival
10. PIK3CB (Phosphatidylinositol 4,5-bisphosphate 3-kinase catalytic subunit beta isoform) up-regulates Survival (phenotype) (indirect).
  Evidence (PMID 14665640; Chlorocebus aethiops, COS cell): Signal transduction pathways triggered by Tie2 have been extensively examined. Tyr-1101of Tie2 directly associates in a phosphotyrosine (pTyr)-dependent manner with the p85 regulatory subunit of phosphatidylinositol (PI) 3-kinase, which in turn activate PI 3-kinase, leading to cell motility and survival
11. PIK3CD (Phosphatidylinositol 4,5-bisphosphate 3-kinase catalytic subunit delta isoform) up-regulates Survival (phenotype) (indirect).
  Evidence (PMID 14665640; Chlorocebus aethiops, COS cell): Signal transduction pathways triggered by Tie2 have been extensively examined. Tyr-1101of Tie2 directly associates in a phosphotyrosine (pTyr)-dependent manner with the p85 regulatory subunit of phosphatidylinositol (PI) 3-kinase, which in turn activate PI 3-kinase, leading to cell motility and survival
12. PIK3CG (Phosphatidylinositol 4,5-bisphosphate 3-kinase catalytic subunit gamma isoform) up-regulates Survival (phenotype) (indirect).
  Evidence (PMID 14665640; Chlorocebus aethiops, COS cell): Signal transduction pathways triggered by Tie2 have been extensively examined. Tyr-1101of Tie2 directly associates in a phosphotyrosine (pTyr)-dependent manner with the p85 regulatory subunit of phosphatidylinositol (PI) 3-kinase, which in turn activate PI 3-kinase, leading to cell motility and survival
13. SLC16A3 (Monocarboxylate transporter 4) up-regulates Survival (phenotype) (indirect).
  Evidence (PMID 26384349; Homo sapiens): Treatment with _-cyano-4-hydroxy cinnamate (CHC), a known inhibitor of MCT1, MCT2 and MCT4, dose-dependently induced cell death in MM cell lines and primary MM cells (Figure 1C). Thus, monocarboxylate transportation across membranes appears crucial for MM cell survival.
14. SLC16A4 (Probable monocarboxylate transporter 5) up-regulates Survival (phenotype) (indirect).
  Evidence (PMID 26384349; Homo sapiens): Treatment with _-cyano-4-hydroxy cinnamate (CHC), a known inhibitor of MCT1, MCT2 and MCT4, dose-dependently induced cell death in MM cell lines and primary MM cells (Figure 1C). Thus, monocarboxylate transportation across membranes appears crucial for MM cell survival.
15. STAT5A (Signal transducer and activator of transcription 5A) up-regulates Survival (phenotype) (indirect).
  Evidence (PMID 19436055; Homo sapiens, monocyte, skeletal muscle): The alternative survival and proliferation pathway triggered by higher concentrations of GM-CSF is dependent on the dodecamer assembly and involves the Jak/STAT, Ras/mitogen-activated protein kinase, and PI-3 kinase pathways
16. BAD (Bcl2-associated agonist of cell death) down-regulates Survival (phenotype) (indirect).
  Evidence (PMID 15526160; Homo sapiens, mast cell): C-Kit promotes survival via PI3-kinase-dependent activation of Akt and phosphorylation of Bad, a pro-apoptotic molecule, at S136 in vivo.
17. DAB2IP (Disabled homolog 2-interacting protein) down-regulates Survival (phenotype) (indirect).
  Evidence (PMID 27858941; Homo sapiens): DAB2IP inactivation promotes tumor growth and survival, development, and proliferation of CSC, and resistance to chemo- and radiotherapy. It induces EMT, increases cell migration and invasion, and counteracts pro-apoptotic signaling.
18. TOP2A (DNA topoisomerase 2-alpha) down-regulates Survival (phenotype) (indirect).
  Evidence (PMID 15942022; Homo sapiens): Down-regulation of DNA topoisomerase IIalpha leads to prolonged cell cycle transit in G2 and early M phases and increased survival to microtubule-interacting agents
19. TOP2B (DNA topoisomerase 2-beta) down-regulates Survival (phenotype) (indirect).
  Evidence (PMID 24463367; Homo sapiens): Topoisomerase IIbeta is required for proper retinal development and survival of postmitotic cells